Hexestrol diacetate (JAN)
KEGG drug D02018

[Properties]
  Formula: C22H26O4
  Exact mass: 354.1831
  Mol weight: 354.44

[Efficacy]
  Menstruation disorder agent, Estrogen receptor agonist

[Targets]
  NR3A (ESR)

[Pathways of the targets]
  Estrogen signaling pathway (hsa04915)

[Comment]
  Chemical structure group: DG02847

[Cross-references]
  CAS: 4547-76-6
  PubChem: 7849080
  LigandBox: D02018
  NIKKAJI: J2.591.562C
